glutamate dehydrogenase
KEGG ortholog K00260
Symbol: gudB, rocG
EC: 1.4.1.2

Reactions catalysed:
- L-Glutamate + NAD+ + H2O <=> 2-Oxoglutarate + Ammonia + NADH + H+ (R00243)
- L-Glutamate + NAD+ <=> 2-Iminoglutarate + NADH + H+ (R13714)

Pathways:
- Arginine biosynthesis (map00220)
- Alanine, aspartate and glutamate metabolism (map00250)
- Taurine and hypotaurine metabolism (map00430)
- Nitrogen metabolism (map00910)
- Metabolic pathways (map01100)
- Microbial metabolism in diverse environments (map01120)

Functional classification:
- Enzymes > 1. Oxidoreductases > 1.4  Acting on the CH-NH2 group of donors > 1.4.1  With NAD+ or NADP+ as acceptor > 1.4.1.2  glutamate dehydrogenase

Genes in model organisms:
- Bacillus subtilis subsp. subtilis 168: gudB, rocG

Cross-references:
- COG: COG0334
- GO: 0004352

References:
- Belitsky BR and Sonenshein AL. Role and regulation of Bacillus subtilis glutamate dehydrogenase genes. J Bacteriol 180:6298-305 (1998) PMID:9829940
